Pathway figure: Proposed biosynthetic pathway of myxol in marine flavobacteria Nonlabens spongiae JCM 13191T
Paper: Product Speculation from Carotenogenic Gene Cluster of Nonlabens spongiae Genome, and Identification of Myxol and Functional Analysis of Each Gene. Keisuke Nakazawa, et al. Genes (Basel). 2025 Feb;16(2). PMC11855829, F4

Caption: Proposed biosynthetic pathway of myxol in marine flavobacteria Nonlabens spongiae JCM 13191T. CrtE, geranylgeranyl pyrophosphate synthase; CrtB, phytoene synthase; CrtI, phytoene desaturase; CrtY, lycopene cyclase; CruF, carotenoid 1,2-hydoratase; CrtD, carotenoid 3,4-desaturase; CrtA-OH, carotenoid 2′-hydroxylase; CrtZ, β-carotene hydroxylase; FPP, farnesyl pyrophosphate; GGPP, geranylgeranyl pyrophosphate
